PPP1R8P1 (protein phosphatase 1, regulatory (inhibitor) subunit 8 pseudogene)
Signalling relations curated in SPIKE. Organism: Homo sapiens.

Member of: PP1 (complex)